Organism: Synechocystis sp. (strain ATCC 27184 / PCC 6803 / Kazusa)

Sub-pathway: FAD from FMN
Step 1 of 1: Bifunctional riboflavin kinase/FMN adenylyltransferase, gene ribF (slr1882), UniProt P73651, EC 2.7.1.26, 2.7.7.2
  riboflavin + ATP = FMN + ADP + H(+) [RHEA:14357]
  FMN + ATP + H(+) = FAD + diphosphate [RHEA:17237]
  Evidence for the pathway: by similarity

Pathway: FAD biosynthesis (cofactor biosynthesis) in Synechocystis sp. (strain ATCC 27184 / PCC 6803 / Kazusa).
